cinnabar
Caenorhabditis elegans, Comparative Toxicogenomics Database, MeSH C034211

Cinnabar analog results in decreased expression of protein:
- bud-31, C08F1.10, cdc-14, ced-4, COX2, cox-4, cox-5A, cox-5B, cox-6A, cox-6B, cox-6C, cpsf-4, ect-2, F23H11.5, F29B9.11, F36A2.7, fzr-1, hgap-2, hsp-16.2, igdb-2, kdp-1, lem-4, lron-10, R10D12.13, rom-1, smi-1, T05H10.4, T20F7.1, T22C1.1, use-1, ZK1098.2, ZK856.11 (PMID 38458533)

Cinnabar analog results in increased expression of protein:
- acl-7, acs-2, F43C9.2, gldi-11, gst-4, K08D8.6, mlc-1, ptps-1, gtnt-37, timm-17B.1, ugt-22 (PMID 38458533)

Interactions in context:
- SKR-1 protein inhibits the reaction [cinnabar analog results in increased expression of ASP-12 protein] (PMID 38458533)
- SKR-1 protein inhibits the reaction [cinnabar analog results in increased expression of ASP-14 protein] (PMID 38458533)
- SKR-1 protein inhibits the reaction [cinnabar analog results in increased expression of CAT-4 protein] (PMID 38458533)
- SKR-1 protein inhibits the reaction [cinnabar analog results in decreased expression of CDK-5 protein] (PMID 38458533)
- SKR-1 protein inhibits the reaction [cinnabar analog results in decreased expression of CKB-2 protein] (PMID 38458533)
- SKR-1 protein inhibits the reaction [cinnabar analog results in increased expression of COL-106 protein] (PMID 38458533)
- SKR-1 protein inhibits the reaction [cinnabar analog results in decreased expression of COX2 protein] (PMID 38458533)
- SKR-1 protein inhibits the reaction [cinnabar analog results in decreased expression of COX-5B protein] (PMID 38458533)
- SKR-1 protein inhibits the reaction [cinnabar analog results in decreased expression of COX-6A protein] (PMID 38458533)
- SKR-1 protein inhibits the reaction [cinnabar analog results in decreased expression of COX-6B protein] (PMID 38458533)
- SKR-1 protein inhibits the reaction [cinnabar analog results in decreased expression of COX-6C protein] (PMID 38458533)
- SKR-1 protein inhibits the reaction [cinnabar analog results in decreased expression of CUL-5 protein] (PMID 38458533)
- SKR-1 protein inhibits the reaction [cinnabar analog results in increased expression of CYP-35C1 protein] (PMID 38458533)
- SKR-1 protein inhibits the reaction [cinnabar analog results in decreased expression of F09G2.8 protein] (PMID 38458533)
- SKR-1 protein inhibits the reaction [cinnabar analog results in decreased expression of F23D12.11 protein] (PMID 38458533)
- SKR-1 protein inhibits the reaction [cinnabar analog results in decreased expression of F36A2.7 protein] (PMID 38458533)
- SKR-1 protein inhibits the reaction [cinnabar analog results in increased expression of GST-4 protein] (PMID 38458533)
- SKR-1 protein inhibits the reaction [cinnabar analog results in increased expression of KIN-36 protein] (PMID 38458533)
- SKR-1 protein inhibits the reaction [cinnabar analog results in decreased expression of LIN-28 protein] (PMID 38458533)
- SKR-1 protein inhibits the reaction [cinnabar analog results in decreased expression of LIN-52 protein] (PMID 38458533)
- SKR-1 protein inhibits the reaction [cinnabar analog results in decreased expression of MDT-1.2 protein] (PMID 38458533)
- SKR-1 protein inhibits the reaction [cinnabar analog results in increased expression of NTA-1 protein] (PMID 38458533)
- SKR-1 protein inhibits the reaction [cinnabar analog results in decreased expression of PUD-3 protein] (PMID 38458533)
- SKR-1 protein inhibits the reaction [cinnabar analog results in decreased expression of R10D12.13 protein] (PMID 38458533)
- SKR-1 protein inhibits the reaction [cinnabar analog results in increased expression of SQL-1 protein] (PMID 38458533)
- SKR-1 protein inhibits the reaction [cinnabar analog results in increased expression of T20D3.6 protein] (PMID 38458533)
- SKR-1 protein inhibits the reaction [cinnabar analog results in increased expression of UBH-3 protein] (PMID 38458533)
- SKR-1 protein inhibits the reaction [cinnabar analog results in increased expression of UGT-22 protein] (PMID 38458533)
- SKR-1 protein inhibits the reaction [cinnabar analog results in increased expression of Y105C5B.15 protein] (PMID 38458533)
- SKR-1 protein inhibits the reaction [cinnabar analog results in increased expression of Y39B6A.1 protein] (PMID 38458533)

Effects on cell and tissue processes:
- cinnabar analog results in decreased learning, in Brain (PMID 38458533)
- SKR-1 protein promotes the reaction [cinnabar analog results in decreased learning], in Brain (PMID 38458533)
- cinnabar analog results in decreased locomotory behavior, in Brain, Torso (PMID 38458533)
- SKR-1 protein promotes the reaction [cinnabar analog results in decreased locomotory behavior], in Brain, Torso (PMID 38458533)
- cinnabar analog results in increased negative regulation of defecation rhythm, in Brain, Intestines (PMID 38458533)
- SKR-1 protein promotes the reaction [cinnabar analog results in increased negative regulation of defecation rhythm], in Brain, Intestines (PMID 38458533)
- cinnabar analog results in increased negative regulation of oviposition, in Uterus, Vulva (PMID 38458533)
- SKR-1 promotes the reaction [cinnabar analog results in increased negative regulation of oviposition], in Uterus, Vulva (PMID 38458533)
